# Tumor necrosis factor alpha-induced protein 3 (TNFAIP3, UniProt P21580)

Organism: Homo sapiens
EC: 2.3.2.-; 3.4.19.12

## Function
Ubiquitin-editing enzyme that contains both ubiquitin ligase and deubiquitinase activities. Involved in immune and inflammatory responses signaled by cytokines, such as TNF-alpha and IL-1 beta, or pathogens via Toll-like receptors (TLRs) through terminating NF-kappa-B activity. Essential component of a ubiquitin-editing protein complex, comprising also RNF11, ITCH and TAX1BP1, that ensures the transient nature of inflammatory signaling pathways. In cooperation with TAX1BP1 promotes disassembly of E2-E3 ubiquitin protein ligase complexes in IL-1R and TNFR-1 pathways; affected are at least E3 ligases TRAF6, TRAF2 and BIRC2, and E2 ubiquitin-conjugating enzymes UBE2N and UBE2D3. In cooperation with TAX1BP1 promotes ubiquitination of UBE2N and proteasomal degradation of UBE2N and UBE2D3. Upon TNF stimulation, deubiquitinates 'Lys-63'-polyubiquitin chains on RIPK1 and catalyzes the formation of 'Lys-48'-polyubiquitin chains. This leads to RIPK1 proteasomal degradation and consequently termination of the TNF- or LPS-mediated activation of NF-kappa-B. Deubiquitinates TRAF6 probably acting on 'Lys-63'-linked polyubiquitin. Upon T-cell receptor (TCR)-mediated T-cell activation, deubiquitinates 'Lys-63'-polyubiquitin chains on MALT1 thereby mediating disassociation of the CBM (CARD11:BCL10:MALT1) and IKK complexes and preventing sustained IKK activation. Deubiquitinates NEMO/IKBKG; the function is facilitated by TNIP1 and leads to inhibition of NF-kappa-B activation. Upon stimulation by bacterial peptidoglycans, probably deubiquitinates RIPK2. Can also inhibit I-kappa-B-kinase (IKK) through a non-catalytic mechanism which involves polyubiquitin; polyubiquitin promotes association with IKBKG and prevents IKK MAP3K7-mediated phosphorylation. Targets TRAF2 for lysosomal degradation. In vitro able to deubiquitinate 'Lys-11'-, 'Lys-48'- and 'Lys-63' polyubiquitin chains. Inhibitor of programmed cell death. Has a role in the function of the lymphoid system. Required for LPS-induced production of proinflammatory cytokines and IFN beta in LPS-tolerized macrophages.

## Regulation
Tumor necrosis factor alpha-induced protein 3 inhibits (-) [Nuclear factor NF-kappa-B p105 subunit:NF-kappa-B inhibitor alpha]